Pathway figure: Informed by Cancer Stem Cells of Solid Tumors: Advances in Treatments Targeting Tumor-Promoting Factors and Pathways
Paper: Informed by Cancer Stem Cells of Solid Tumors: Advances in Treatments Targeting Tumor-Promoting Factors and Pathways. Maya R. MacLean, et al. Int J Mol Sci. 2024 Apr;25(7):4102. PMC11012648, F1
Candidate Homo sapiens genes, from OCR of the figure and alias matching: CD44, ALDH3A1, ALDH1A3, EPCAM, ALDH1A1, CD55, NANOG, CXCR4, SOX2, GLI1, CTNNB1, ALDH2, SMO

Caption: Cellular localization of CSC markers, pathways, and factors associated with CSCs in solid tumors as therapeutic targets. Schematic representation depicting the intracellular and membrane-bound distribution of key CSC markers, pathways, and factors associated with CSCs ALDH1A1, ALDH1A3, ALDH2, ALDH3A1, EpCAM, CD44, CD133, CD55, CXCR4, SOX2, Notch, Nanog, and SHH. Arrows depict signaling pathway intermediates.
